# Alpha,alpha-trehalose-phosphate synthase [UDP-forming] (otsA, b1896, UniProt P31677); also called Osmoregulatory trehalose synthesis protein A, Trehalose-6-phosphate synthase, UDP-glucose-glucosephosphate glucosyltransferase

Organism: Escherichia coli K-12 MG1655
EC: 2.4.1.15
General function: Involved in catalytic activity
Specific function: Catalyzes the transfer of glucose from UDP-glucose to glucose-6-phosphate to form alpha,alpha-1,1 trehalose-6-phosphate. Acts with retention of the anomeric configuration of the UDP-sugar donor. Essential for viability of the cells at low temperatures and at elevated osmotic strength

## Reactions
UDP-Glucose + α-D-glucose 6-phosphate => Hydrogen ion + Uridine 5'-diphosphate + Trehalose 6-phosphate

## Metabolites
alpha,alpha-Trehalose 6-phosphate; Alpha-D-glucose 6-phosphate; Glucose 6-phosphate; Hydrogen ion; Mannose 6-phosphate; Trehalose 6-phosphate; UDP-Glucose; Uridine 5'-diphosphate

## Gene Ontology
Function: alpha,alpha-trehalose-phosphate synthase (UDP-forming) activity; catalytic activity; transferase activity; transferase activity, transferring glycosyl groups; UDP-glucosyltransferase activity; UDP-glycosyltransferase activity
Process: carbohydrate metabolic process; disaccharide metabolic process; metabolic process; oligosaccharide metabolic process; primary metabolic process; trehalose biosynthetic process; trehalose metabolic process

## References
PMID 9278503, PMID 3131312, PMID 14570926, PMID 12498887, PMID 16738553, PMID 9097040, PMID 8045430, PMID 12105274